Regulated entity: FYN
Type: protein
Organism: Homo sapiens
Identifier: P06241
Protein name: Tyrosine-protein kinase Fyn

Curated causal relations that act on it:
DOK4 (Docking protein 4) up-regulates FYN by binding.
  Evidence (PMID 12730241; Homo sapiens, muscle, skeletal muscle, kidney): Insulin receptor-phosphorylated irs5/dok4 associates with rasgap, crk, src, and fyn, but not phosphatidylinositol 3-kinase p85, grb2, shp-2, nck, or phospholipase cgamma src homology 2 domains, and activates mapk in cells.

NTRK2 (BDNF/NT-3 growth factors receptor) up-regulates FYN by binding.
  Evidence (PMID 9648856; Homo sapiens, neuron): All these data suggest the involvement of fyn in the neurotrophin signal transduction pathways downstream of trkb. We investigated whether fyn is involved in the trk-dependent signal transduction pathways of neurotrophin. The fyn-src homology domain 2 (sh2) was observed to associate in vitro with the intracellular domain of trkb (icd-trkb).

PTPRA (Receptor-type tyrosine-protein phosphatase alpha) up-regulates FYN by dephosphorylation at Tyr531 (FTATEPQyQPGENL).
  Evidence (PMID 17507376; Homo sapiens, T-lymphocyte): Ptpalpha is a more widely expressed transmembrane ptp that has been shown to regulate the src family kinases, src and fyn, and is also present in t cells.

PTPRA (Receptor-type tyrosine-protein phosphatase alpha) up-regulates the activity of FYN by dephosphorylation at Tyr531 (FTATEPQyQPGENL).
  Evidence (PMID 9535845; Mus musculus, brain cell line): In a coexpression system, PTPalpha effected a dose-dependent tyrosine dephosphorylation and activation of p59(fyn), where maximal dephosphorylation correlated with a 5-fold increase in kinase activity. the increased p59fyn catalytic activity and SH2 availability for binding are consistent with a PTPα-mediated dephosphorylation of the C-terminal Tyr-531 of p59fyn.

PTPRC (Receptor-type tyrosine-protein phosphatase C) up-regulates the activity of FYN by dephosphorylation at Tyr531 (FTATEPQyQPGENL).
  Evidence (PMID 11909961; Homo sapiens, T-lymphocyte): On the membrane SKAP55, via its phosphorylated Tyr-271, further binds the SH2 domain of Fyn to replace the low-affinity bound inhibitory site of the kinase. Consequently, CD45 may have transiently disassociated with the Tyr-232 residue of SKAP55 through dephosphorylation and simultaneously interacted with the released the phosphorylated inhibitory tyrosine residue of Fyn for dephosphorylation, resulting in activation of the Src family kinase Fyn and initiation of TCR-engaged signal transduction.

PTPRF (Receptor-type tyrosine-protein phosphatase F) up-regulates FYN by dephosphorylation at Tyr531 (FTATEPQyQPGENL).
  Evidence (PMID 12496362; Homo sapiens): Regulation of lck and fyn tyrosine kinase activities by transmembrane protein tyrosine phosphatase leukocyte common antigen-related molecule.

FYN (Tyrosine-protein kinase Fyn) up-regulates the activity of FYN by phosphorylation at Tyr30 (NQSSGYRyGTDPTPQ), Tyr420 (RLIEDNEyTARQGAK), Tyr39 (TDPTPQHyPSFGVTS), Tyr28 (SLNQSSGyRYGTDPT).
  Evidence (PMID 9425276; in vitro): Activated Fyn furthermore undergoes autophosphorylation on Tyr30, Tyr39 and Tyr420. Tyr28 This site is also a Fyn autophosphorylation site When Fyn mutants with Tyr28, Tyr30 or Tyr39 replaced with phenylalanine residues were transfected into NIH3T3 cells a decreased activation after PDGF stimulation was seen, suggesting a functional importance of the N-terminal tyrosine phosphorylation of Fyn.

FYN (Tyrosine-protein kinase Fyn) up-regulates FYN by phosphorylation at Tyr420 (RLIEDNEyTARQGAK).
  Evidence (PMID 22080863; Homo sapiens): Previously, we reported that sfks can serve as bona fide substrates for tcptp and that tcptp dephosphorylates the y418 activation loop autophosphorylation site (corresponding to y394 in lck and y417 in fyn) to inactivate sfks

PDGFRB (Platelet-derived growth factor receptor beta) up-regulates the activity of FYN by phosphorylation at Tyr28 (SLNQSSGyRYGTDPT).
  Evidence (PMID 9425276; in vitro): PDGF-induced phosphorylation of Tyr28 in the N-terminus of Fyn affects Fyn activation. We show here that Fyn, a member of the Src family, is phosphorylated on Tyr28 in the unique N-terminal part of the molecule after interaction with the intracellular domain of the PDGF beta-receptor. Activated Fyn furthermore undergoes autophosphorylation on Tyr30, Tyr39 and Tyr420. When Fyn mutants with Tyr28, Tyr30 or Tyr39 replaced with phenylalanine residues were transfected into NIH3T3 cells a decreased activation after PDGF stimulation was seen, suggesting a functional importance of the N-terminal tyrosine phosphorylation of Fyn.

PRKACA (cAMP-dependent protein kinase catalytic subunit alpha) up-regulates FYN by phosphorylation at Ser21 (LTEERDGsLNQSSGY).
  Evidence (PMID 20658524; Homo sapiens): The serine 21 (s21) residue of fyn is a protein kinase a (pka) recognition site within an rxxs motif of the amino terminal sh4 domain of fyn. In addition, s21 is critical for fyn kinase-linked cellular signaling. Mutation of s21a blocks pka phosphorylation of fyn and alters its tyrosine kinase activity.

SMO (Protein smoothened) up-regulates FYN by phosphorylation.
  Evidence (PMID 18455992; Homo sapiens): Instead, shh rapidly and locally stimulated phosphorylation of the src family kinase (sfk) members src and fyn in a smo-dependent fashion.
  Evidence (PMID 23074268; Homo sapiens): Instead, shh rapidly and locally stimulated phosphorylation of the src family kinase (sfk) members src and fyn in a smo-dependent fashion.

PTPN2 (Tyrosine-protein phosphatase non-receptor type 2) down-regulates FYN by dephosphorylation at Tyr420 (RLIEDNEyTARQGAK).
  Evidence (PMID 22080863; Homo sapiens, T-lymphocyte): Previously, we reported that sfks can serve as bona fide substrates for tcptp and that tcptp dephosphorylates the y418 activation loop autophosphorylation site (corresponding to y394 in lck and y417 in fyn) to inactivate sfks

PTPN5 (Tyrosine-protein phosphatase non-receptor type 5) down-regulates FYN by dephosphorylation at Tyr420 (RLIEDNEyTARQGAK).
  Evidence (PMID 11983687; Homo sapiens, neuron, kidney): Wild-type step(61) dephosphorylates fyn at tyr(420) but not at tyr(531). These results suggest that step regulates the activity of fyn by specifically dephosphorylating the regulatory tyr(420) and may be one mechanism by which fyn activity is decreased within psds.

PTPRF (Receptor-type tyrosine-protein phosphatase F) down-regulates FYN by dephosphorylation at Tyr420 (RLIEDNEyTARQGAK).
  Evidence (PMID 12496362; Homo sapiens): Regulation of lck and fyn tyrosine kinase activities by transmembrane protein tyrosine phosphatase leukocyte common antigen-related molecule.